Organism: Nocardia farcinica (strain IFM 10152)

Member: Pup--protein ligase, gene pafA (NFA_31700), UniProt Q5YUX4, EC 6.3.1.19
  ATP + [prokaryotic ubiquitin-like protein]-L-glutamate + [protein]-L-lysine = ADP + phosphate + N(6)-([prokaryotic ubiquitin-like protein]-gamma-L-glutamyl)-[protein]-L-lysine.
  Function: Catalyzes the covalent attachment of the prokaryotic ubiquitin-like protein modifier Pup to the proteasomal substrate proteins, thereby targeting them for proteasomal degradation. This tagging system is termed pupylation. The ligation reaction involves the side-chain carboxylate of the C-terminal glutamate of Pup and the side-chain amino group of a substrate lysine.
  Evidence for the pathway: by sequence model

Pathway: protein pupylation (protein modification) in Nocardia farcinica (strain IFM 10152).
